MNXR107071: N-methyl-2-oxoglutaramate methylamidohydrolase

Reaction: 2-oxoglutarate (MNXM1368744) + methylamine (MNXM255) = N-methyl-2-oxoglutaramate (MNXM4061) + H2O (WATER)
Mass and charge balanced.
EC numbers: 3.5.1.36 (N-methyl-2-oxoglutaramate hydrolase)

The same reaction in each source database:
- KEGG R01587 (N-methyl-2-oxoglutaramate methylamidohydrolase): N-Methyl-2-oxoglutaramate + H2O <=> Methylamine + 2-Oxoglutarate
- MetaCyc N-METHYL-2-OXOGLUTARAMATE-HYDROLASE-RXN: N-methyl-2-oxoglutaramate + H2O <= 2-oxoglutarate + methylamine
- Rhea 24108: N-methyl-2-oxoglutaramate + H2O = methylamine + 2-oxoglutarate
- ModelSEED rxn01161 (N-Methyl-2-oxoglutaramate methylamidohydrolase; 5-hydroxy-N-methylpyroglutamate synthase; N-methyl-2-oxoglutaramate hydrolase; N-methyl-2-oxoglutaramate methylamidohydrolase; R01587): H2O + N-Methyl-2-oxoglutaramate = 2-Oxoglutarate + Methanamine
